PbS (cpd24567) in ModelSEED biochemistry

formula PbS, charge 0, mass 239.0; SMILES [S]=[Pb]; InChIKey XCAUINMIESBTBL-UHFFFAOYSA-N

Synonyms: galena; lead monosulfide; lead sulfide; lead(2+) sulfide; lead(II) sulfide; plumbous sulfide

MetaCyc CPD-527

Formed in:
- H2S + Anglesite => Sulfate + H+ + PbS (rxn43456)
Consumed in:
- O2 + 2 Sulfate + 6 H+ + 2 PbS => 2 H2O + 2 H2S + 2 Anglesite (rxn20697)